Organism: Homo sapiens

Regulation collected from pathway and interaction resources:
- PRKCA (Protein kinase C alpha type) inhibits [this gene product] [ACSN; PMID 11313945, 11447289, 11940581, 12040186, 12845332, 14585353, 15567848, 16488589, 17496910, 19568798, 19615955, 21386996, 6321473, 8321321]
- PRKCB (Protein kinase C beta type) inhibits [this gene product] [ACSN; PMID 11313945, 11447289, 11940581, 12040186, 12845332, 14585353, 15567848, 16488589, 17496910, 19568798, 19615955, 21386996, 6321473, 8321321]
- PRKCE (Protein kinase C epsilon type) inhibits [this gene product] [ACSN; PMID 11313945, 11447289, 11940581, 12040186, 12845332, 14585353, 15567848, 16488589, 17496910, 19568798, 19615955, 21386996, 6321473, 8321321]
- PRKCZ (Protein kinase C zeta type) inhibits [this gene product] [ACSN; PMID 11313945, 11447289, 11940581, 12040186, 12845332, 14585353, 15567848, 16488589, 17496910, 19568798, 19615955, 21386996, 6321473, 8321321]
- VEGFC (Vascular endothelial growth factor C) activates [this gene product] [CellCall, CellChatDB, CellPhoneDB, CellTalkDB, DIP, DLRP, EMBRACE, Fantom5, Guide2Pharma, HINT, HPMR, HPRD, ICELLNET, Kirouac2010, Ramilowski2015, SIGNOR, STRING, Sparser, UniProt, Wang, connectomeDB2020, iTALK, scConnect; PMID 12881528, 16530705, 8700872, 16633338, 12810700, 23878260, 11532940, 16336962, 24798152, 9435229]
- VEGFD (Vascular endothelial growth factor D) activates [this gene product] [BioGRID, CellCall, CellChatDB, CellPhoneDB, CellTalkDB, Cellinker, DLRP, Fantom5, Guide2Pharma, HINT, HPMR, HPRD, ICELLNET, Ramilowski2015, SIGNOR, STRING, UniProt, Wang, connectomeDB2020, iTALK, scConnect; PMID 11279005, 16633338, 9435229, 18593464, 11532940, 16336962, 21148085]
- [this gene product] ([this gene product]) activates [this gene product] [HPRD, SIGNOR, dbPTM, iPTMnet; PMID 10835628, 8700872, 12881528, 16076871, 18083107, 20431062]
- KDR (Vascular endothelial growth factor receptor 2) acts on [this gene product] [HINT, HPRD, IntAct, PhosphoSite, SPIKE, iPTMnet, phosphoELM; PMID 16530705, 20224550, 21130043, 15474514, 17145710]
- SRC (Proto-oncogene tyrosine-protein kinase Src) activates [this gene product] [HPRD, PhosphoSite, RLIMS-P, SIGNOR, dbPTM, iPTMnet, phosphoELM; PMID 20431062, 12881528, 16076871, 18083107]
- COL1A1 (Collagen alpha-1(I) chain) acts on [this gene product] [CellTalkDB, EMBRACE, Fantom5, STRING, iTALK; PMID 32196115]
- COL1A2 (Collagen alpha-2(I) chain) acts on [this gene product] [CellTalkDB, EMBRACE, Fantom5, STRING, iTALK; PMID 32196115]
- DSG1 (Desmoglein-1) acts on [this gene product] [Cellinker; PMID 32589946]
- FN1 (Fibronectin) activates [this gene product] [CellTalkDB, EMBRACE, Fantom5, STRING, Wang, iTALK; PMID 15389531]
- PTK2 (Focal adhesion kinase 1) acts on [this gene product] [HPRD, PhosphoPoint; PMID 16452200]
- TNF (Tumor necrosis factor) acts on [this gene product] [CellTalkDB; PMID 32103204]
- Signalling regulators without a cited paper, each activates [this gene product]: EGF, HGF, IGF1, NOTCH1, PDGFA, PDGFB, PDGFD, PGF, PROX1, VEGFA, VEGFB, VTN [Wang]; PDGFC [CellCall, CellTalkDB, EMBRACE, Fantom5, Guide2Pharma, Ramilowski2015, Wang, iTALK, scConnect]
- E2F7 (Transcription factor E2F7) represses transcription of [this gene product] [ExTRI, NTNU.Curated; PMID 24069224]
- EGR1 (Early growth response protein 1) regulates transcription of [this gene product] [HOCOMOCO, PAZAR, DoRothEA confidence C; PMID 20690147]
- ETS1 (Protein C-ets-1) induces transcription of [this gene product] [ExTRI, NTNU.Curated, PAZAR, DoRothEA confidence D; PMID 23552426]
- ETS2 (Protein C-ets-2) induces transcription of [this gene product] [ExTRI, NTNU.Curated; PMID 21807940]
- NFKB1 (Nuclear factor NF-kappa-B p105 subunit) induces transcription of [this gene product] [ExTRI, TRRUST, DoRothEA confidence D; PMID 19901262]
- NFKB1 complex induces transcription of [this gene product] [ExTRI, TRRUST; PMID 19901262]
- NFKB1+NFKB2 complex induces transcription of [this gene product] [ExTRI, TRRUST; PMID 19901262]
- NFKB1+REL complex induces transcription of [this gene product] [ExTRI, TRRUST; PMID 19901262]
- NFKB1+RELA complex induces transcription of [this gene product] [ExTRI, TRRUST; PMID 19901262]
- NFKB1+RELB complex induces transcription of [this gene product] [ExTRI, TRRUST; PMID 19901262]
- NFKB2 complex induces transcription of [this gene product] [ExTRI, TRRUST; PMID 19901262]
- NFKB2+REL complex induces transcription of [this gene product] [ExTRI, TRRUST; PMID 19901262]
- NFKB2+RELA complex induces transcription of [this gene product] [ExTRI, TRRUST; PMID 19901262]
- NFKB2+RELB complex induces transcription of [this gene product] [ExTRI, TRRUST; PMID 19901262]
- REL complex induces transcription of [this gene product] [ExTRI, TRRUST; PMID 19901262]
- RELA complex induces transcription of [this gene product] [ExTRI, TRRUST; PMID 19901262]
- RELA (Transcription factor p65) induces transcription of [this gene product] [TRRUST, DoRothEA confidence D; PMID 19901262]
- RELA+RELB complex induces transcription of [this gene product] [ExTRI, TRRUST; PMID 19901262]
- RELB complex induces transcription of [this gene product] [ExTRI, TRRUST; PMID 19901262]
- REL+RELA complex induces transcription of [this gene product] [ExTRI, TRRUST; PMID 19901262]
- REL+RELB complex induces transcription of [this gene product] [ExTRI, TRRUST; PMID 19901262]
- TBX1 (T-box transcription factor TBX1) induces transcription of [this gene product] [ExTRI, GEREDB, SIGNOR; PMID 20439995]
- hsa-miR-1236-3p targets the mRNA of [this gene product] [miRTarBase; PMID 22223733]
- Small molecules without a cited paper, each acts on [this gene product]: 10113978, 11167602, 123631, 176870, 216239, 25141092, 3081361, 44480399, 5329102, 6450551, 9823820, 9911830 [CancerDrugsDB]
- Phosphorylation at Tyr830 by SRC [PhosphoSite, SIGNOR, dbPTM; PMID 20431062]
- Phosphorylation at Tyr833 by SRC [PhosphoSite, RLIMS-P, SIGNOR, dbPTM; PMID 20431062]
- Phosphorylation at Tyr853 by SRC [PhosphoSite, SIGNOR, dbPTM; PMID 20431062]
- Phosphorylation at Tyr1063 by SRC [PhosphoSite, SIGNOR, dbPTM, phosphoELM; PMID 20431062, 16076871, 18083107]
- Phosphorylation at Tyr1230 by [this gene product] [SIGNOR; PMID 12881528]; KDR [HPRD, PhosphoSite, phosphoELM]
- Phosphorylation at Tyr1231 by [this gene product] [SIGNOR; PMID 12881528]; KDR [HPRD, PhosphoSite, phosphoELM]
- Phosphorylation at Tyr1265 by [this gene product] [SIGNOR; PMID 12881528]; KDR [HPRD, phosphoELM]
- Binding partners, no direction known: HSP90AB1 [IntAct, Lit-BM-17; PMID 22939624]; IKBKG [InnateDB, Lit-BM-17; PMID 20098747]; NOTCH1 [KEGG]

Intercellular roles and location: adhesion, cell adhesion, cell surface, extracellular, intracellular, ligand, plasma membrane, plasma membrane transmembrane, receptor, secreted, transmembrane, transmembrane predicted
SignaLink pathways: Notch

Target: FLT4
Identifier: P35916
Protein name: Vascular endothelial growth factor receptor 3